# Ecgonine methyl ester
KEGG compound C12448
Also called: Methyl ecgonine

Properties:
* Formula: C10H17NO3
* Exact mass: 199.1208
* Mol weight: 199.25

Reactions:
* Cocaine + H2O <=> Ecgonine methyl ester + Benzoate (R06728, EC 3.1.1.1, 3.1.1.84)
* Ecgonine methyl ester + H2O <=> Ecgonine + Methanol (R06729, EC 3.1.1.-)
* 1-Methylpyrrolinium <=> Ecgonine methyl ester (R08429)
* Ecgonine methyl ester + Benzoyl-CoA <=> Cocaine + CoA (R08430, EC 2.3.1.334, 2.3.1.-)
* Ecgonine methyl ester + NADP+ <=> Ecgonone methyl ester + NADPH + H+ (R10114, EC 1.1.1.334)

Pathways:
* Tropane, piperidine and pyridine alkaloid biosynthesis (map00960)
* Biosynthesis of alkaloids derived from ornithine, lysine and nicotinic acid (map01064)
* Metabolic pathways (map01100)
* Biosynthesis of secondary metabolites (map01110)

Classification:
* Phytochemical compounds > Alkaloids > Alkaloids derived from ornithine > Tropane alkaloids

Cross-references:
* CAS: 7143-09-1
* PubChem: 582838
* ChEBI: 31529
* PDB-CCD: ECG[PDBj]
* J-GLOBAL: J276.362A
